Signalling family: SAA signalling
Organism: Homo sapiens
Source: CellChatDB v2

Ligand -> receptor pairs (+ joins subunits):
SAA1 -> FPR2 (secreted signaling; PMID 22610094)

Ligand-side genes: SAA1 (Serum amyloid A-1 protein)
Receptor genes: FPR2 (N-formyl peptide receptor 2)